Data on one enzyme class from the literature (BRENDA) (part 4 of 4)

Guo, Q.Q.; Zhang, W.B.; Zhang, C.; Song, Y.L.; Liao, Y.L.; Ma, J.C.; Yu, Y.H.; Wang, H.H. Characterization of 3-oxacyl-acyl carrier protein reductase homolog genes in Pseudomonas aeruginosa PAO1 (2019), Front. Microbiol., 10, 1028 .
Organisms: Pseudomonas aeruginosa
Substrates and products: 3-oxoacyl-[acyl-carrier protein] + NADPH + H+ -> (3R)-3-hydroxyacyl-[acyl-carrier protein] + NADP+
Cofactors: NADPH
Function: malfunction (deletion of the gene reduces the ability of Pseudomonas aeruginosa to produce several specific quorum-sensing signals. ORF mutant shows carbon utilization deficiency with D-turanose and N-acetyl-beta-D-mannosamine); malfunction (deletion of the gene reduces the ability of Pseudomonas aeruginosa to produce several specific quorum-sensing signals. ORF mutant shows carbon utilization deficiency with N-acetyl-beta-D-mannosamine and gelatin); physiological function (does not have key roles in fatty acid synthesis. ORF mutant shows carbon utilization deficiency with D-turanose and N-acetyl-beta-D-mannosamine); physiological function (does not have key roles in fatty acid synthesis. ORF mutant shows carbon utilization deficiency with N-acetyl-beta-D-mannosamine and gelatin)

Liu, C.; Qi, J.; Shan, B.; Ma, Y. Tachyplesin causes membrane instability that kills multidrug-resistant bacteria by inhibiting the 3-ketoacyl carrier protein reductase FabG (2018), Front. Microbiol., 9, 825 .
Organisms: Acinetobacter baumannii, Acinetobacter baumannii 1408, Klebsiella pneumoniae, Klebsiella pneumoniae 5, Escherichia coli, Escherichia coli K12, Staphylococcus aureus, Staphylococcus aureus NCTC 8325
Substrates and products: acetoacetyl-CoA + NADPH + H+ -> 3-hydroxybutyryl-CoA + NADP+ [Klebsiella pneumoniae, Acinetobacter baumannii, Escherichia coli, Staphylococcus aureus, Staphylococcus aureus NCTC 8325, Klebsiella pneumoniae 5, Escherichia coli K12, Acinetobacter baumannii 1408]
Inhibitors (-): tachyplesin [Acinetobacter baumannii, Escherichia coli, Klebsiella pneumoniae, Staphylococcus aureus]
Function: metabolism (the enzyme is involved in the unsaturated fatty acid biosynthetic pathway) [Klebsiella pneumoniae, Acinetobacter baumannii, Escherichia coli, Staphylococcus aureus]
Expression: up-regulated (elevated expression detected after tachyplesin III treatment) [Klebsiella pneumoniae, Acinetobacter baumannii, Escherichia coli, Staphylococcus aureus]
Cloning: C-terminal His-tagged FabG from Staphylococcus aureus is cloned into the NcoI and XhoI cloning sites of the vector pET28a, expressed in BL21 DE3 Escherichia coli [Staphylococcus aureus]; N-terminal His-tagged FabG from Escherichia coli is cloned into the NcoI and XhoI cloning sites of the vector pET28a, expressed in BL21 DE3 Escherichia coli [Escherichia coli]

Hu, Z.; Dong, H.; Ma, J.C.; Yu, Y.; Li, K.H.; Guo, Q.Q.; Zhang, C.; Zhang, W.B.; Cao, X.; Cronan, J.E.; Wang, H. Novel Xanthomonas campestris long-chain-specific 3-oxoacyl-acyl carrier protein reductase involved in diffusible signal factor synthesis (2018), mBio, 9, e00596-18 .
Organisms: Xanthomonas campestris pv. campestris, Xanthomonas campestris pv. campestris XC1
Substrates and products: 3-oxobutyryl-[acyl-carrier protein] + NADPH -> (R)-3-hydroxybutyryl-[acyl-carrier protein] + NADP+ (weak activity) [Xanthomonas campestris pv. campestris, Xanthomonas campestris pv. campestris XC1]; 3-oxodecanoyl-[acyl-carrier protein] + NADPH -> (R)-3-hydroxydecanoyl-[acyl-carrier protein] + NADP+ [Xanthomonas campestris pv. campestris, Xanthomonas campestris pv. campestris XC1]; 3-oxododecanoyl-[acyl-carrier protein] + NADPH -> (R)-3-hydroxydodecanoyl-[acyl-carrier protein] + NADP+ [Xanthomonas campestris pv. campestris, Xanthomonas campestris pv. campestris XC1]; 3-oxohexadecanoyl-[acyl-carrier protein] + NADPH -> (R)-3-hydroxyhexadecanoyl-[acyl-carrier protein] + NADP+ [Xanthomonas campestris pv. campestris, Xanthomonas campestris pv. campestris XC1]; 3-oxohexanoyl-[acyl-carrier protein] + NADPH -> (R)-3-hydroxyhexanoyl-[acyl-carrier protein] + NADP+ (weak activity) [Xanthomonas campestris pv. campestris, Xanthomonas campestris pv. campestris XC1]; 3-oxooctanoyl-[acyl-carrier protein] + NADPH -> (R)-3-hydroxyoctanoyl-[acyl-carrier protein] + NADP+ [Xanthomonas campestris pv. campestris]; 3-oxotetradecanoyl-[acyl-carrier protein] + NADPH -> (R)-3-hydroxytetradecanoyl-[acyl-carrier protein] + NADP+ [Xanthomonas campestris pv. campestris]
KM: 0.142 mM for 3-oxododecanoyl-[acyl-carrier protein] (pH and temperature not specified in the publication) [Xanthomonas campestris pv. campestris]
kcat: 40.9 s-1 for 3-oxododecanoyl-[acyl-carrier protein] (pH and temperature not specified in the publication) [Xanthomonas campestris pv. campestris]
Specific activity: 0.00009 µmol/min/mg (substrate: 3-oxohexanoyl-[acyl-carrier protein], pH and temperature not specified in the publication) [Xanthomonas campestris pv. campestris]; 0.0001 µmol/min/mg (substrate: 3-oxobutyryl-[acyl-carrier protein], pH and temperature not specified in the publication) [Xanthomonas campestris pv. campestris]; 0.00361 µmol/min/mg (substrate: 3-oxooctanoyl-[acyl-carrier protein], pH and temperature not specified in the publication) [Xanthomonas campestris pv. campestris]; 0.00421 µmol/min/mg (substrate: 3-oxohexadecanoyl-[acyl-carrier protein], pH and temperature not specified in the publication) [Xanthomonas campestris pv. campestris]; 0.00456 µmol/min/mg (substrate: 3-oxotetradecanoyl-[acyl-carrier protein], pH and temperature not specified in the publication) [Xanthomonas campestris pv. campestris]; 0.00851 µmol/min/mg (substrate: 3-oxododecanoyl-[acyl-carrier protein], pH and temperature not specified in the publication) [Xanthomonas campestris pv. campestris]; 0.0197 µmol/min/mg (substrate: 3-oxodecanoyl-[acyl-carrier protein], pH and temperature not specified in the publication) [Xanthomonas campestris pv. campestris]
Function: malfunction (deletion of fabG2 reduces diffusible signal factor (DSF) family signal production) [Xanthomonas campestris pv. campestris]
Molecular weight: 26400 Da [Xanthomonas campestris pv. campestris]
Cloning: recombinant hexahistidine-tagged FabG2 is expressed in Escherichia coli [Xanthomonas campestris pv. campestris]

Yu, Y.; Ma, J.; Guo, Q.; Ma, J.; Wang, H. A novel 3-oxoacyl-ACP reductase (FabG3) is involved in the xanthomonadin biosynthesis of Xanthomonas campestris pv. campestris (2019), Mol. Plant Pathol., 20, 1696-1709 .
Organisms: Xanthomonas campestris pv. campestris
Substrates and products: 3-oxobutyryl-[acyl-carrier protein] + NADPH -> (R)-3-hydroxybutyryl-[acyl-carrier protein] + NADP+ (weak activity); 3-oxodecanoyl-[acyl-carrier protein] + NADPH -> (R)-3-hydroxydecanoyl-[acyl-carrier protein] + NADP+; 3-oxododecanoyl-[acyl-carrier protein] + NADPH -> (R)-3-hydroxydodecanoyl-[acyl-carrier protein] + NADP+; 3-oxohexanoyl-[acyl-carrier protein] + NADPH -> (R)-3-hydroxyhexanoyl-[acyl-carrier protein] + NADP+ (weak activity); 3-oxooctanoyl-[acyl-carrier protein] + NADPH -> (R)-3-hydroxyoctanoyl-[acyl-carrier protein] + NADP+; no activity with acetoacetyl-CoA
Cofactors: NADPH
Function: malfunction (deletion of fabG3 does not affect growth or fatty acid composition. The enzyme is not essential for growth or fatty acid synthesis. Xcc fabG3 knockout mutant abolishes xanthomonadin production. Xcc fabG3-disrupted mutant affects virulence of Xanthomonas campestris pv. campestris in host plants. fabG3 deletion results in Xanthomonas campestris pv. campestris being sensitive to H2O2); metabolism (FabG3 is specifically involved in xanthomonadin biosynthesis)
Cloning: N-terminal 6 × His-tagged Xcc FabG3 recombinant protein is expressed in Escherichia coli BL21 (DE3)

Liu, Z.; Zang, X.; Cao, X.; Wang, Z.; Liu, C.; Sun, D.; Guo, Y.; Zhang, F.; Yang, Q.; Hou, P.; Pang, C. Cloning of the pks3 gene of Aurantiochytrium limacinum and functional study of the 3-ketoacyl-ACP reductase and dehydratase enzyme domains (2018), PLoS ONE, 13, e0208853 .
Organisms: Aurantiochytrium limacinum
Molecular weight: 351500 calculated from sequence
pI: calculated from sequence 4.89

Enzyme: EC 1.1.1.100: 3-oxoacyl-[acyl-carrier-protein] reductase.
Guo 2019, Protein: PA4786 (Q9HV22)
Guo 2019, Names used: 3-oxoacyl-ACP reductase; OAR; PA4389; PA4786
Liu 2018a, Protein: fabG (P0AEK2) [Escherichia coli, Escherichia coli K12]; SAOUHSC_01199 (Q2FZ53) [Staphylococcus aureus, Staphylococcus aureus NCTC 8325]
Liu 2018a, Names used: 3-ketoacyl-acyl carrier protein reductase [Klebsiella pneumoniae, Acinetobacter baumannii, Escherichia coli, Staphylococcus aureus]; FabG [Klebsiella pneumoniae, Acinetobacter baumannii, Escherichia coli, Staphylococcus aureus]
Hu 2018, Names used: FabG2 [Xanthomonas campestris pv. campestris]; XCC0416 [Xanthomonas campestris pv. campestris]
Yu 2019, Names used: 3-oxoacyl-ACP reductase; fabG3
Liu 2018b, Protein: A0A3S9VMC7 (A0A3S9VMC7)
Liu 2018b, Names used: 3-ketoacyl-ACP reductase; pks3